EC 2.4.1.92: (N-acetylneuraminyl)-galactosylglucosylceramide N-acetylgalactosaminyltransferase (BRENDA) (part 3 of 3)
Reaction: UDP-N-acetyl-alpha-D-galactosamine + O-(N-acetyl-alpha-neuraminyl)-(2->3)-O-beta-D-galactopyranosyl-(1->4)-beta-D-glucopyranosyl-(1<->1)-ceramide = UDP + O-2-(acetylamino)-2-deoxy-beta-D-galactopyranosyl-(1->4)-O-[N-acetyl-alpha-neuraminyl-(2->3)]-O-beta-D-galactopyranosyl-(1->4)-beta-D-glucopyranosyl-(1<->1)-ceramide

Names used:
- beta 1,4-N-acetylgalactosaminyltransferase-A; Drosophila melanogaster [Sasaki 2007, Haines 2007]
- beta-(1-4)-N-acetylgalactosaminyltransferase; Campylobacter jejuni [Jacques 2006]
- beta-(1->4)-N-acetylgalactosaminyltransferase; Campylobacter jejuni [Pukin 2008]
- beta-1,4 N-acetylgalactosaminyltransferase 1 (UniProt); Homo sapiens [Miyata 2014]
- beta-1,4-N-acetyl-galactosaminyltransferase 1; Homo sapiens [Harlalka 2013]
- beta-1,4-N-acetylgalactosaminyl-transferase; Homo sapiens [Ootsuka 2008]
- beta-1,4-N-acetylgalactosyltransferase II; Homo sapiens [Wang 2008]
- beta1,4-N-acetylgalactosaminyltransferase; Drosophila melanogaster, Homo sapiens [Ramakrishnan 2007]
- beta4GalNAc-T1; Drosophila melanogaster, Homo sapiens [Ramakrishnan 2007]
- beta4GalNAcT; Drosophila melanogaster [Sasaki 2007]
- beta4GalNAcT-I; Mus musculus [Chumpen Ramirez 2017]
- beta4GalNAcT-II; Homo sapiens [Wang 2008]
- beta4GalNAcTA; Drosophila melanogaster [Haines 2007]
- betaGalNAc-T4; Homo sapiens [Gotoh 2004]
- CgtA; Campylobacter jejuni [Jacques 2006]
- CJL-30; Campylobacter jejuni [Pukin 2008]
- GA2 synthase; Rattus norvegicus [Pohlentz 1988b]
- GA2/GM2/GD2/GT2-synthase; Mus musculus [Suzuki 2011]
- GALGT; Homo sapiens [Ootsuka 2008]
- Galgt1; Mus musculus [Liu 2010]
- GD2 synthase; Homo sapiens, Rattus norvegicus [Martinez 2007, Pohlentz 1988b]
- GD2 synthetase; Homo sapiens [Ootsuka 2008]
- GD2/GM2 synthase; Mus musculus, Homo sapiens [Li 2008, Chen 2010, Ohmi 2009]
- GM2 synthase; Homo sapiens, Mus musculus, Rattus norvegicus [Ootsuka 2008, Liu 2010, Harlalka 2013, Klein 1987b, Pohlentz 1988b]
- GM2/GD2 synthase; Mus musculus, Homo sapiens [Furukawa 2008, Miyata 2014, Kreutz 2013]
- GM2S; Mus musculus [Liu 2010]
- GM3 synthase; Homo sapiens, Mus musculus [Prinetti 2010, Li 2008, Ohmi 2009, Song 2011, Liu 2010]
- GM3S; Mus musculus [Liu 2010]
- N-acetylgalactosaminyltransferase I; Mus musculus [Suzuki 2011]
- Sda beta-1,4-N-acetylgalactosaminyltransferase II; Homo sapiens [Wang 2008]
- ST3Gal V; Homo sapiens [Song 2011]
- UDP-2-acetamido-2-deoxy-D-galactose:(N-acetylneuraminyl)-D-galactosyl-D-glucosyl-N-acylsphingosine acetamidodeoxygalactosyl-transferase; Rattus norvegicus [Klein 1987b]

KM (mM):
- 0.026 UDP-N-acetyl-D-galactosamine cosubstrate GM3; Rattus norvegicus [Nagai 1987]
- 0.082 UDP-N-acetyl-D-galactosamine cosubstrate SM3; Rattus norvegicus [Nagai 1987]
- 0.19 GM3; Rattus norvegicus [Nagai 1987]
- 2.1 GM3(N-acetylneuraminic acid); Rattus norvegicus [Nagai 1987]

pH Optimum:
- 7 7.5; Rattus norvegicus [Nagai 1987]

pH Range:
- 6.2 8.5 about half-maximal activity at pH 6.2 and about 85% of maximal activity at pH 8.5; Rattus norvegicus [Nagai 1987]

References:
[Nagai 1987] Nagai, K.I.; Ishizuka, I. Biosynthesis of monosulfogangliotriaosylceramide and GM2 by N-acetylgalactosaminyltransferase from rat brain (1987), J. Biochem., 101, 1115-1127.
[Gotoh 2004] Gotoh, M.; Sato, T.; Kiyohara, K.; Kameyama, A.; Kikuchi, N.; Kwon, Y.D.; Ishizuka, Y.; Iwai, T.; Nakanishi, H.; Narimatsu, H. Molecular cloning and characterization of beta1,4-N-acetylgalactosaminyltransferases IV synthesizing N,N'-diacetyllactosediamine (2004), FEBS Lett., 562, 134-140.
[Sasaki 2007] Sasaki, N.; Yoshida, H.; Fuwa, T.J.; Kinoshita-Toyoda, A.; Toyoda, H.; Hirabayashi, Y.; Ishida, H.; Ueda, R.; Nishihara, S. Drosophila beta1,4-N-acetylgalactosaminyltransferase-A synthesizes the LacdiNAc structures on several glycoproteins and glycosphingolipids (2007), Biochem. Biophys. Res. Commun., 354, 522-527.
[Haines 2007] Haines, N.; Stewart, B.A. Functional roles for beta1,4-N-acetylgalactosaminyltransferase-A in Drosophila larval neurons and muscles (2007), Genetics, 175, 671-679.
[Ramakrishnan 2007] Ramakrishnan, B.; Qasba, P.K. Role of a single amino acid in the evolution of glycans of invertebrates and vertebrates (2007), J. Mol. Biol., 365, 570-576.
[Jacques 2006] Jacques, S.; Rich, J.R.; Ling, C.; Bundle, D.R. Chemo-enzymatic synthesis of GM3 and GM2 gangliosides containing a truncated ceramide functionalized for glycoconjugate synthesis and solid phase applications (2006), Org. Biomol. Chem., 4, 142-154.
[Martinez 2007] Martinez, C.; Hofmann, T.J.; Marino, R.; Dominici, M.; Horwitz, E.M. Human bone marrow mesenchymal stromal cells express the neural ganglioside GD2: a novel surface marker for the identification of MSCs (2007), Blood, 109, 4245-4248.
[Wang 2008] Wang, H.R.; Hsieh, C.Y.; Twu, Y.C.; Yu, L.C. Expression of the human Sda beta-1,4-N-acetylgalactosaminyltransferase II gene is dependent on the promoter methylation status (2008), Glycobiology, 18, 104-113.
[Furukawa 2008] Furukawa, K.; Aixinjueluo, W.; Kasama, T.; Ohkawa, Y.; Yoshihara, M.; Ohmi, Y.; Tajima, O.; Suzumura, A.; Kittaka, D.; Furukawa, K. Disruption of GM2/GD2 synthase gene resulted in overt expression of 9-O-acetyl GD3 irrespective of Tis21 (2008), J. Neurochem., 105, 1057-1066.
[Ootsuka 2008] Ootsuka, S.; Asami, S.; Sasaki, T.; Yoshida, Y.; Nemoto, N.; Shichino, H.; Chin, M.; Mugishima, H.; Suzuki, T. Useful markers for detecting minimal residual disease in cases of neuroblastoma (2008), Biol. Pharm. Bull., 31, 1071-1074.
[Pukin 2008] Pukin, A.; Weijers, C.; van Lagen, B.; Wechselberger, R.; Sun, B.; Gilbert, M.; Karwaski, M.; Florack, D.; Jacobs, B.; Tio-Gillen, A.; van Belkum, A.; Endtz, H.; Visser, G.; Zuilhof, H. GM3, GM2 and GM1 mimics designed for biosensing: chemoenzymatic synthesis, target affinities and 900 MHz NMR analysis (2008), Carbohydr. Res., 343, 636-650.
[Prinetti 2010] Prinetti, A.; Aureli, M.; Illuzzi, G.; Prioni, S.; Nocco, V.; Scandroglio, F.; Gagliano, N.; Tredici, G.; Rodriguez-Menendez, V.; Chigorno, V.; Sonnino, S. GM3 synthase overexpression results in reduced cell motility and in caveolin-1 upregulation in human ovarian carcinoma cells (2010), Glycobiology, 20, 62-77.
[Li 2008] Li, H.; Turley, S.D.; Liu, B.; Repa, J.J.; Dietschy, J.M. GM2/GD2 and GM3 gangliosides have no effect on cellular cholesterol pools or turnover in normal or NPC1 mice (2008), J. Lipid Res., 49, 1816-1828.
[Chen 2010] Chen, L.C.; Brown, A.B.; Cheung, I.Y.; Cheung, N.K.; Kris, M.G.; Krug, L.M. Analysis of GD2/GM2 synthase mRNA as a biomarker for small cell lung cancer (2010), Lung Cancer, 67, 216-220.
[Ohmi 2009] Ohmi, Y.; Tajima, O.; Ohkawa, Y.; Mori, A.; Sugiura, Y.; Furukawa, K.; Furukawa, K. Gangliosides play pivotal roles in the regulation of complement systems and in the maintenance of integrity in nerve tissues (2009), Proc. Natl. Acad. Sci. USA, 106, 22405-22410.
[Song 2011] Song, N.; Kim, S.J.; Kwon, H.Y.; Son, S.W.; Kim, K.S.; Ahn, H.B.; Lee, Y.C. Transcriptional activation of human GM3 synthase (hST3Gal V) gene by valproic acid in ARPE-19 human retinal pigment epithelial cells (2011), BMB Rep., 44, 405-409.
[Suzuki 2011] Suzuki, Y.; Yanagisawa, M.; Ariga, T.; Yu, R.K. Histone acetylation-mediated glycosyltransferase gene regulation in mouse brain during development (2011), J. Neurochem., 116, 874-880.
[Liu 2010] Liu, Y.; Yan, S.; Wondimu, A.; Bob, D.; Weiss, M.; Sliwinski, K.; Villar, J.; Notario, V.; Sutherland, M.; Colberg-Poley, A.M.; Ladisch, S. Ganglioside synthase knockout in oncogene-transformed fibroblasts depletes gangliosides and impairs tumor growth (2010), Oncogene, 29, 3297-3306.
[Miyata 2014] Miyata, M.; Ichihara, M.; Tajima, O.; Sobue, S.; Kambe, M.; Sugiura, K.; Furukawa, K.; Furukawa, K. UVB-irradiated keratinocytes induce melanoma-associated ganglioside GD3 synthase gene in melanocytes via secretion of tumor necrosis factor alpha and interleukin 6 (2014), Biochem. Biophys. Res. Commun., 445, 504-510.
[Harlalka 2013] Harlalka, G.V.; Lehman, A.; Chioza, B.; Baple, E.L.; Maroofian, R.; Cross, H.; Sreekantan-Nair, A.; Priestman, D.A.; Al-Turki, S.; McEntagart, M.E.; Proukakis, C.; Royle, L.; Kozak, R.P.; Bastaki, L.; Patton, M.; Wagner, K.; Coblentz, R.; Price, J.; Mezei, M.; Schlade-Bartusiak, K.; Platt, F.M.; Hurle, M.E.; Crosby, A.H. Mutations in B4GALNT1 (GM2 synthase) underlie a new disorder of ganglioside biosynthesis (2013), Brain, 136, 3618-3624.
[Kreutz 2013] Kreutz, F.; dos Santos Petry, F.; Camassola, M.; Schein, V.; Guma, F.C.; Nardi, N.B.; Trindade, V.M. Alterations of membrane lipids and in gene expression of ganglioside metabolism in different brain structures in a mouse model of mucopolysaccharidosis type I (MPS I) (2013), Gene, 527, 109-114.
[Klein 1987b] Klein, D.; Pohlentz, G.; Schwarzmann, G.; Sandhoff, K. Substrate specificity of GM2 and GD3 synthase of Golgi vesicles derived from rat liver (1987), Eur. J. Biochem., 167, 417-424 .
[Pohlentz 1988b] Pohlentz, G.; Klein, D.; Schwarzmann, G.; Schmitz, D.; Sandhoff, K. Both GA2, GM2, and GD2 synthases and GM1b, GD1a, and GT1b synthases are single enzymes in Golgi vesicles from rat liver (1988), Proc. Natl. Acad. Sci. USA, 85, 7044-7048 .
[Chumpen Ramirez 2017] Chumpen Ramirez, S.; Ruggiero, F.M.; Daniotti, J.L.; Valdez Taubas, J. Ganglioside glycosyltransferases are S-acylated at conserved cysteine residues involved in homodimerisation (2017), Biochem. J., 474, 2803-2816 .